Vmn1r21 (MGI:MGI:2159464)
GO-CAM causal activity model. Organism: Mus musculus.

Annotated activities:
- Vmn1r21 acts causally upstream of or within response to pheromone [sequence similarity: PMID 11802169]
- Vmn1r21 has pheromone binding [sequence similarity: PMID 11802169]
- Vmn1r21 has pheromone receptor activity [sequence similarity: PMID 11802169]
Other statements:
- Vmn1r21 (located in plasma membrane) [sequence similarity: PMID 11802169]